Organism: Homo sapiens

Regulation collected from pathway and interaction resources:
- KALRN (Kalirin) acts on [this gene product] [PhosphoPoint, SPIKE; PMID 17043677, 17145710]
- CIT (Citron Rho-interacting kinase) acts on [this gene product] [HPRD, PhosphoPoint; PMID 12506198]
- PRKACA (cAMP-dependent protein kinase catalytic subunit alpha) acts on [this gene product] [PhosphoSite; PMID 23587879]
- Signalling regulators without a cited paper, each activates [this gene product]: ADCYAP1 [Wang]
- Signalling regulators without a cited paper, each acts on [this gene product]: CDK1 [PhosphoSite]
- AR (Androgen receptor) regulates transcription of [this gene product] [HTRIdb; PMID 20610535]
- ATF4 (Cyclic AMP-dependent transcription factor ATF-4) induces transcription of [this gene product] [RegNetwork, TRED, TRRUST, DoRothEA confidence A; PMID 12812986]
- ATF5 (Cyclic AMP-dependent transcription factor ATF-5) induces transcription of [this gene product] [RegNetwork, TRED, TRRUST, DoRothEA confidence A; PMID 12812986]
- FOXP3 (Forkhead box protein P3) regulates transcription of [this gene product] [HTRIdb; PMID 20554955]
- TRIM28 (Transcription intermediary factor 1-beta) regulates transcription of [this gene product] [PAZAR; PMID 17542650]
- Phosphorylation at Ser58 by PRKACA [PhosphoSite]
- Phosphorylation at Ser713 by PRKACA [PhosphoSite]; CDK1 [PhosphoSite]
- Binding partners, no direction known: ACTN2 [HPRD, IntAct, Lit-BM-17, SPIKE; PMID 12812986, 31413325, 16713569]; AKAP9 [HINT, SPIKE; PMID 14623284, 17043677, 17145710]; ANKHD1 [HINT, Lit-BM-17, SPIKE; PMID 12812986, 33961781, 17145710]; ATF4 [HINT, HPRD, SPIKE; PMID 12812986, 14623284, 17145710]; ATF5 [HPRD, Lit-BM-17, SPIKE; PMID 12812986, 17145710]; ATF7IP [HPRD, SPIKE; PMID 12812986, 17145710]; BORCS6 [HINT, IntAct; PMID 33961781, 32296183]; CEP170 [HINT, IntAct, SPIKE; PMID 33961781, 29961565, 31413325, 17043677, 17145710]; CEP63 [HINT, IntAct, Lit-BM-17, SPIKE; PMID 12812986, 31413325, 17043677, 17145710]; [this gene product] [HPRD, IntAct; PMID 12812986, 30561706]; EIF3H [HINT, HPRD, IntAct, Lit-BM-17, SPIKE; PMID 12812986, 31413325, 17043677, 17145710]; FEZ1 [HPRD, Lit-BM-17; PMID 12874605]; GRIPAP1 [HINT, IntAct; PMID 33961781, 29961565, 31413325]; HERC2 [HINT, SPIKE; PMID 33961781, 17145710]; IMMT [DIP, HINT, IntAct, Lit-BM-17, SPIKE; PMID 20880836, 14623284, 17043677, 17145710]; ITSN1 [HPRD, Lit-BM-17, SPIKE; PMID 12812986, 22558309, 17145710]; MAP1A [HPRD, Lit-BM-17, SPIKE; PMID 12812986, 17145710]; MATR3 [IntAct, SPIKE; PMID 17043677, 31413325, 17145710]; NDE1 [HINT, IntAct; PMID 33961781, 29961565, 31413325]; PCNT [HINT, HPRD, IntAct, Lit-BM-17, SPIKE; PMID 12812986, 15094396, 17145710]; PDE4B [HINT, SPIKE; PMID 33961781, 17043677, 17145710]; RANBP9 [HPRD, IntAct, Lit-BM-17, SPIKE; PMID 12812986, 31413325, 17145710]; SMARCE1 [HINT, SPIKE; PMID 14623284, 17043677, 17145710]; SNX6 [HINT, IntAct, SPIKE; PMID 33961781, 31413325, 17145710]; SPTAN1 [IntAct, SPIKE; PMID 17043677, 31413325, 14623284, 17145710]; SPTBN1 [IntAct, SPIKE; PMID 17043677, 31413325, 17145710]; SPTBN4 [HPRD, Lit-BM-17, SPIKE; PMID 12506198, 12812986, 17145710]; STX11 [HINT, IntAct; PMID 33961781, 32296183]; SYNE1 [HINT, HPRD, IntAct, Lit-BM-17, SPIKE; PMID 12812986, 31413325, 17043677, 17145710]; TNIK [HINT, IntAct, SPIKE; PMID 32707033, 29961565, 31413325, 17145710]
- Binding partners, no direction known: TNKS [HINT, IntAct, SPIKE; PMID 33961781, 17043677, 31413325, 17145710]; TNKS2 [ELM, IntAct, LMPID; PMID 22153077, 31413325]; TRAF3IP1 [HINT, HPRD, IntAct, Lit-BM-17, SPIKE; PMID 12812986, 17043677, 31413325, 17145710]; TUBB [InnateDB, SPIKE; PMID 17043677, 17145710]; XRN2 [IntAct, SPIKE; PMID 17043677, 31413325, 17145710]; ZNF365 [HINT, SPIKE; PMID 33961781, 17043677, 17145710]; ZNF365 [HINT, SPIKE; PMID 33961781, 17043677, 17145710]

Intercellular roles and location: intracellular

Target: DISC1
Identifier: Q9NRI5
Protein name: Disrupted in schizophrenia 1 protein